 6-hydroxymethyl-7,8-dihydropterin pyrophosphokinase (2-amino-4-hydroxy-6-hydroxymethyldihydropteridine pyrophosphokinase, folK, UniProt P26281)

Organism: Escherichia coli K-12
Cofactors: Magnesium
EC: 2.7.6.3

Function:
Involved in 2-amino-4-hydroxy-6-hydroxymethyldihydropteridine diphosphokinase activity. ATP + 2-amino-4-hydroxy-6-hydroxymethyl-7,8- dihydropteridine = AMP + (2-amino-4-hydroxy-7,8-dihydropteridin-6- yl)methyl diphosphate.

Reactions catalysed:
6-hydroxymethyl-7,8-dihydropterin + Adenosine triphosphate => Adenosine monophosphate + Hydrogen Ion + (2-amino-4-hydroxy-7,8-dihydropteridin-6-yl)methyl diphosphate